Possible Homo sapiens genes, matched automatically to the figure's text: KCNQ2, PDK1, SNAR-E

Caption: Summary of ion channel targets of the GSK-3 pathway. The activity of GSK-3 is controlled by activation of insulin, TrK, and Wnt signaling through a cascade of positive downstream effectors including phosphatidylinositol 3-kinase (PI-3K), phosphatidylinositol (3,4,5)-triphosphate (PIP3), and 3-phosphoinositide-dependent protein kinase (PDK1). This cascade activates the major GKS-3 negative regulator, Akt. Activation of Akt results in inhibition of GSK-3 by phosphorylation at S9 (for GSK-3β). On the side, a summary table shows relevant ion channels, endo- and exocytotic proteins and channel associated proteins that have been identified as GSK-3 targets.
Paper: Control of neuronal ion channel function by glycogen synthase kinase-3: new prospective for an old kinase. Norelle C. Wildburger, et al. Front Mol Neurosci. 2012;5:80. PMC3397315, F4
Pathway figure: Summary of ion channel targets of the GSK-3 pathway
